microRNA: hsa-miR-187-3p
Species: Mus musculus
Database: miRTarBase
Content: experimentally tested microRNA to target interactions; genes are those of the organism named

Weak evidence from HITS-CLIP聽, PMID 24038734 (1):
- Cd93 (CD93 antigen)
